Drug group: Midecamycin
KEGG drug group DG01903

[Class]
- Antibacterial
- DG01551  Macrolide antibiotic
- DG01876  16-Membered ring macrolide antibiotic
- Metabolizing enzyme inhibitor
- DG02852  CYP3A/CYP3A4 inhibitor
- DG01522  CYP3A4 inhibitor

[Members]
- D01339  Midecamycin (JP18/INN)
- D01636  Midecamycin acetate (JP18)

[Comment]
- ATC code: J01FA03 J01FA11
